SK&F 83959
Homo sapiens, Comparative Toxicogenomics Database, MeSH C080703

Interactions in context:
- SK&F 83959 binds to and results in increased activity of DRD1 protein (PMID 15985612)
